TRAPPC6B (Homo sapiens): relations recorded in Comparative Toxicogenomics Database
This database curates links between chemicals and genes. Its gene-to-gene pairs are inferred by rule, often only because both genes are linked to the same chemical, so the cited papers may not show a direct effect.

TRAPPC6B is affected by Arsenic Trioxide [PMID 20458559]; CGP 52608 [PMID 28238834]; Lactic Acid [PMID 30851411]; N(alpha)-methyl-L-tryptophan [PMID 31054353]; Resveratrol [PMID 23557933]; benzo[a]pyrene [PMID 22316170]; bisphenol A [PMID 33376534]; butanal [PMID 26079696]; cisplatin [PMID 27594783]; copper(II) sulfate [PMID 19549813]; cyclosporin A [PMID 25562108]; dicrotophos [PMID 28302478]; endosulfan [PMID 26615145]; methylmercury chloride [PMID 28001369]; pentanal [PMID 26079696]; phenobarbital [PMID 19159669]; trichostatin A [PMID 28542535]; tunicamycin [PMID 22378314]; urethane [PMID 28818685]; valproic acid [PMID 23179753, 25979313].
TRAPPC6B is in a complex with RORA.